Disease: Rett syndrome
KEGG disease H00440
Category: Nervous system disease

Rett Syndrome is a severe neurological disorder found almost exclusively in girls. It is characterized by acquired microcephaly, communication dysfunction, psychomotor regression, seizures and stereotypical hand movements. Mutations in MECP2 are identified in most patients with classic Rett syndrome. Recently, mutations in FOXG1 gene have been shown to cause congenital variant of Rett syndrome.

Genes
  MECP2 (methyl-CpG binding protein 2)
  FOXG1 (forkhead box G1)

Drugs
  Trofinetide

Classification
  Human diseases in ICD-11 classification > 20 Developmental anomalies > LD90  Conditions with disorders of intellectual development as a relevant clinical feature

Cross-references
  ICD-11: LD90.4
  MeSH: D015518
  OMIM: 312750 613454

References
  Kriaucionis S and Bird A. DNA methylation and Rett syndrome. Hum Mol Genet 12 Spec No 2:R221-7 (2003) doi:10.1093/hmg/ddg286
  Amir RE et al. Rett syndrome is caused by mutations in X-linked MECP2, encoding methyl-CpG-binding protein 2. Nat Genet 23:185-8 (1999) PMID:10508514 [MECP2]
  Jacob FD et al. Atypical Rett syndrome with selective FOXG1 deletion detected by comparative genomic hybridization: case report and review of literature. Eur J Hum Genet 17:1577-81 (2009) PMID:19623215 [FOXG1]
